Left side:
- dodecan-1-ol: CHEBI:28878; formula C12H26O, charge 0; SMILES CCCCCCCCCCCCO
- reduced [NADPH--hemoprotein reductase]: GENERIC:11964; reactive part FMNH2 (CHEBI:57618)
- O2 [dioxygen]: CHEBI:15379; formula O2, charge 0; SMILES O=O
Right side:
- 1,9-dodecanediol: CHEBI:195446; formula C12H26O2, charge 0; SMILES CCCC(O)CCCCCCCCO
- oxidized [NADPH--hemoprotein reductase]: GENERIC:11965; reactive part FMN (CHEBI:58210)
- H2O [water]: CHEBI:15377; formula H2O, charge 0; SMILES O
- H(+) [hydron]: CHEBI:15378; formula H, charge 1; SMILES [H+]
Reaction SMILES (left to right): CCCCCCCCCCCCO.CC1=C(C)C=C2C(=C1)NC1=C(NC(=O)NC1=O)N2C[C@H](O)[C@H](O)[C@H](O)COP(=O)([O-])[O-].O=O>>CCCC(O)CCCCCCCCO.CC1=C(C)C=C2C(=C1)/N=C1/C(=O)[N-]C(=O)N=C1N2C[C@H](O)[C@H](O)[C@H](O)COP(=O)([O-])[O-].[H]O[H].[H+]
Status: approved, chemically balanced.

Enzymes curated in Swiss-Prot (1 proteins, 1 organisms):
- Hypocrea virens (strain Gv29-8 / FGSC 10586) (Gliocladium virens) (Trichoderma virens): CYP505P1, Self-sufficient cytochrome P450 monooxygenase CYP505P1 (G9MLG2; physiological direction left-to-right; experimental; PMID:36607403)

Literature: PMID:36607403

These participants make up RHEA:76783: dodecan-1-ol + reduced [NADPH--hemoprotein reductase] + O2 = 1,9-dodecanediol + oxidized [NADPH--hemoprotein reductase] + H2O + H(+)
